Reaction: 22-Hydroxycholesterol + [Reduced NADPH---hemoprotein reductase] + Oxygen <=> 22,26-Dihydroxycholesterol + [Oxidized NADPH---hemoprotein reductase] + H2O
KEGG reaction R12847

Equation:
22-Hydroxycholesterol + [Reduced NADPH---hemoprotein reductase] + Oxygen <=> 22,26-Dihydroxycholesterol + [Oxidized NADPH---hemoprotein reductase] + H2O

Compounds:
  H2O (C00001, H2O)
  Oxygen (C00007, O2)
  [Reduced NADPH---hemoprotein reductase] (C03024)
  [Oxidized NADPH---hemoprotein reductase] (C03161)
  22-Hydroxycholesterol (C22446, C27H46O2)
  22,26-Dihydroxycholesterol (C22447, C27H46O3)

Substrate-product pairs:
  22-Hydroxycholesterol / 22,26-Dihydroxycholesterol (RC01216)

Pathways:
  Biosynthesis of various alkaloids (map00996)

Enzymes:
  (EC 1.14.14.-)

Orthologs:
  22-hydroxycholesterol 26-hydroxylase (PGA1, CYP72A208, K25490)

Comment:
  C26-hydroxylase
